SDS22, Sds22p (Saccharomyces cerevisiae S288c)

Lipid-related gene in the LIPID MAPS Proteome Database (LMP007048). Gene ID 853641. UniProt P36047.

Synonyms: EGP1
Alternate names: Sds22p
Function: Regulator of the mitotic function of yeast type 1 protein phosphatase. {ECO:0000305}.
Similarity: Belongs to the SDS22 family. {ECO:0000305}.
Similarity: Contains 11 LRR (leucine-rich) repeats. {ECO:0000305}.
Similarity: Contains 1 LRRCT domain. {ECO:0000305}.
Subcellular Location: Nucleus {ECO:0000250}.
GO function: protein phosphatase type 1 activator activity (IGI); protein serine/threonine phosphatase inhibitor activity (IMP)
GO process: chromosome segregation (IMP); maintenance of protein location in nucleus (IMP); mitotic nuclear division (IEA); negative regulation of catalytic activity (IMP); positive regulation of catalytic activity (IGI)
GO component: nucleus (IDA); protein phosphatase type 1 complex (IDA)
Domains: Leucine rich repeat 4; Leucine-rich repeat